Caption: Simplified amino acid metabolism pathway based on KEGG analysis of metabolites and proteins identified in C. terniflora leaves pre- and post-treatment with high level of UV-B irradiation for 5 h followed by the dark for 36 h. Circles and arrows indicate metabolites and proteins, and red and blue represent significant increases and decreases, respectively, in metabolites and proteins. Black indicates no significant change and gray indicates those that were unidentified. Abbreviations: metH, 5-Methyltetrahydropteroyltriglutamate-homocysteine methyltransferase; metK, S-adenosyl-L-methionine synthetase
Paper: Enhanced metabolic process to indole alkaloids in Clematis terniflora DC. after exposure to high level of UV-B irradiation followed by the dark. Cuixia Gao, et al. BMC Plant Biol. 2016;16:231. PMC5078895, F4
Pathway figure: Simplified amino acid metabolism pathway based on KEGG analysis of metabolites and proteins identified in C
